EC 4.1.99.20: 3-amino-4-hydroxybenzoate synthase (BRENDA)
Reaction: 2-amino-4,5-dihydroxy-6-oxo-7-(phosphonooxy)heptanoate = 3-amino-4-hydroxybenzoate + phosphate + 2 H2O
Class: Lyases > Carbon-carbon lyases > Other carbon-carbon lyases
Synonyms: 3,4-AHBA synthase, griH
BRENDA pathways: grixazone biosynthesis
MetaCyc pathways: cremeomycin biosynthesis; grixazone biosynthesis; platensimycin biosynthesis

Kawaguchi, H.; Sasaki, K.; Uematsu, K.; Tsuge, Y.; Teramura, H.; Okai, N.; Nakamura-Tsuruta, S.; Katsuyama, Y.; Sugai, Y.; Ohnishi, Y.; Hirano, K.; Sazuka, T.; Ogino, C.; Kondo, A. 3-Amino-4-hydroxybenzoic acid production from sweet sorghum juice by recombinant Corynebacterium glutamicum (2015), Bioresour. Technol., 198, 410-417 .
Organisms: Streptomyces griseus
Protein: griH (A0JC76)
Natural substrates and products: 2-amino-4,5-dihydroxy-6-oxo-7-(phosphooxy)heptanoate -> 3-amino-4-hydroxybenzoate + phosphate + 2 H2O; 3-amino-4-hydroxybenzoic acid production from sweet Sorghum juice by recombinant Corynebacterium glutamicum
Function: physiological function (3-amino-4-hydroxybenzoic acid (3,4-AHBA) is a metabolic intermediate of grixazone biosynthesis in Streptomyces griseus and is synthesized by the activities of the enzymes GriI and GriH, which are encoded by griI and griH, respectively. GriI catalyzes an aldol condensation reaction between L-aspartate-4-semialdehyde and dihydroxyacetone phosphate, and GriH converts the resulting C7 metabolite into 3,4-AHBA. Through this two-step reaction, these two enzymes can produce an aromatic ring from C4 (L-aspartate-4-semialdehyde) and C3 (dihydroxyacetone phosphate) primary metabolites, whereas most aromatic compounds, including aromatic amino acids, are formed in a multistep reaction via the shikimate pathway)
Expression: up-regulated (leucine induces the recombinant enzyme expression in Corynebacterium glutamicum strain KT01)
Variants: recombinant Corynebacterium glutamicum strain KT01 expressing griH and griI derived from Streptomyces griseus produces 3-amino-4-hydroxybenzoate from the sweet sorghum juice of cultivar SIL-05 at a final concentration (1.0 g/l) that is 5fold higher than that from pure sucrose. Fractionation of sweet sorghum juice by nanofiltration (NF) membrane separation (molecular weight cut-off 150) reveals that the NF-concentrated fraction, which contains the highest concentrations of amino acids, increases 3-amino-4-hydroxybenzoate production, whereas the NF-filtrated fraction inhibits 3,4-AHBA biosynthesis. Amino acid supplementation experiments reveal that leucine specifically enhances 3-amino-4-hydroxybenzoate production by strain KT01. Recombinant strain KT01 was aerobically cultured. Method optimization and evaluation, overview
Cloning: gene griH, functional recombinant expression of the enzyme in Corynebacterium glutamicum strain KT01, leucine specifically enhances 3-amino-4-hydroxybenzoate production by strain KT01
Application: synthesis (sweet sorghum juice is a potentially suitable feedstock for 3,4-AHBA production by recombinant Corynebacterium glutamicum expressing enzyme GriH from Streptomyces griseus. 3-Amino-4-hydroxybenzoic acid (3,4-AHBA) is a precursor for production of the bioplastic)
Names used: griH